Reaction: H2O + 5,10-Methenyltetrahydrofolate <-> H+ + 10-Formyltetrahydrofolate (SABIO-RK)

Oryctolagus cuniculus: methenyltetrahydrofolate cyclohydrolase (EC 3.5.4.9). Source: The enzymatic formation of formiminotetrahydrofolic acid, 5,10-methenyltetrahydrofolic acid, and 10-formyltetrahydrofolic acid in the metabolism of formiminoglutamic acid (PMID 13672973).
  5,10-Methenyltetrahydrofolate + H2O => H+ + 10-Formyltetrahydrofolate; tissue liver; rate law Michaelis-Menten; pH 6.5, 25 °C; Vmax 1.467e-06 mol s^-1 g^-1, concentration(5,10-Methenyltetrahydrofolate) 0 to 4e-05 M, Km(5,10-Methenyltetrahydrofolate) 7.4e-05 M
Photobacterium phosphoreum: methenyltetrahydrofolate cyclohydrolase (EC 3.5.4.9), folD (P51696). Source: Methylenetetrahydrofolate dehydrogenase-cyclohydrolase from Photobacterium phosphoreum shares properties with a mammalian mitochondrial homologue (PMID 8765228).
  H2O + 5,10-Methenyltetrahydrofolate => 10-Formyltetrahydrofolate + H+; rate law Michaelis-Menten; recombinant; pH 7.2, 22 °C; kcat 53 ± 7 s^-1, kcat/Km(5,10-Methenyltetrahydrofolate) 1.7e+06 M^-1 s^-1, Km(5,10-Methenyltetrahydrofolate) 3.1e-05 ± 9e-06 M
Sus scrofa: methenyltetrahydrofolate cyclohydrolase (EC 3.5.4.9). Source: Methylenetetrahydrofolate dehydrogenase-methenyltetrahydrofolate cyclohydrolase-formyltetrahydrofolate synthetase. A multifunctional protein from porcine liver (PMID 838698).
  5,10-Methenyltetrahydrofolate + H2O => 10-Formyltetrahydrofolate; tissue liver; pH 7.2, 22 °C; concentration(5,10-Methenyltetrahydrofolate) 0 to 5.6e-05 M, Km(5,10-Methenyltetrahydrofolate) 0.00013 M, kcat 8700 s^-1
  H2O + 5,10-Methenyltetrahydrofolate => 10-Formyltetrahydrofolate; tissue liver; inhibited by NADP+; rate law Competitive inhibition; pH 7.2, 22 °C; concentration(5,10-Methenyltetrahydrofolate) 5.6e-05 M, Ki(NADP+) 0.0005 M
  5,10-Methenyltetrahydrofolate + H2O => 10-Formyltetrahydrofolate; tissue liver; inhibited by NAD+; rate law Competitive inhibition; pH 7.2, 22 °C; concentration(5,10-Methenyltetrahydrofolate) 5.6e-05 M, Ki(NAD+) 0.0044 M
  H2O + 5,10-Methenyltetrahydrofolate => 10-Formyltetrahydrofolate; tissue liver; inhibited by Folate; rate law Competitive inhibition; pH 7.2, 22 °C; concentration(5,10-Methenyltetrahydrofolate) 5.6e-05 M, Ki(Folate) 0.00014 M
  5,10-Methenyltetrahydrofolate + H2O => 10-Formyltetrahydrofolate; tissue liver; inhibited by ATP; rate law Competitive inhibition; pH 7.2, 22 °C; concentration(5,10-Methenyltetrahydrofolate) 5.6e-05 M, Ki(ATP) 0.003 M